putative heme uptake system protein
KEGG ortholog K06860

Functional classification
KEGG Orthology (KO) > Not Included in Pathway or Brite > Poorly characterized > Function unknown

Genes in model organisms
Mycobacterium tuberculosis H37Rv: Rv0207c

Cross-references
COG: COG2251
